Pathway: urea degradation
Organism: Rhodopseudomonas palustris (strain BisB5)

Class: Nitrogen metabolism

Sub-pathway: CO(2) and NH(3) from urea (urease route)
Step 1 of 1: Urease subunit gamma, gene ureA (RPD_3504), UniProt Q133L2, EC 3.5.1.5
  urea + 2 H2O + H(+) = hydrogencarbonate + 2 NH4(+) [RHEA:20557]
  Location: Cytoplasm
  Evidence for the pathway: by sequence model
Step 1 of 1: Urease subunit beta, gene ureB (RPD_3503), UniProt Q133L3, EC 3.5.1.5
  urea + 2 H2O + H(+) = hydrogencarbonate + 2 NH4(+) [RHEA:20557]
  Location: Cytoplasm
  Evidence for the pathway: by sequence model
Step 1 of 1: Urease subunit alpha, gene ureC (RPD_3500), UniProt Q133L6, EC 3.5.1.5
  urea + 2 H2O + H(+) = hydrogencarbonate + 2 NH4(+) [RHEA:20557]
  Cofactors: Ni cation
  Location: Cytoplasm
  Evidence for the pathway: by sequence model
